OR6F1 (Homo sapiens): relations recorded in Comparative Toxicogenomics Database
Pathway Commons computed the links between genes from records about chemicals. Many just mean that two genes share a chemical or a treatment in the cited papers.

OR6F1 is affected by Arsenic [PMID 25304211]; CGP 52608 [PMID 28238834]; benzo[a]pyrene [PMID 27901495].
OR6F1 is in a complex with RORA.